Tumor necrosis factor receptor superfamily, member 1A

Organism: Homo sapiens

Regulation
Tumor necrosis factor activates (+) Tumor necrosis factor receptor superfamily, member 1A
Tumor necrosis factor receptor superfamily, member 1A activates (+) Mitogen-activated protein kinase 14
Tumor necrosis factor activates (+) [Tumor necrosis factor receptor superfamily, member 1A:Tumor necrosis factor receptor superfamily member 1B:FAS-associated death domain protein:Tumor necrosis factor receptor type 1-associated DEATH domain protein:Receptor-interacting serine/threonine-protein kinase 1:TNF receptor-associated factor 6]

Subunits
Mitogen-activated protein kinase kinase kinase 1 (MAP3K1, UniProt Q13233), EC 2.7.11.25. Component of a protein kinase signal transduction cascade. Activates the ERK and JNK kinase pathways by phosphorylation of MAP2K1 and MAP2K4. Activates CHUK and IKBKB, the central protein kinases of the NF-kappa-B pathway
Mitogen-activated protein kinase kinase kinase kinase 2 (MAP4K2, UniProt Q12851), EC 2.7.11.1. Enhances MAP3K1 oligomerization, which may relieve amino-terminal mediated MAP3K1 autoinhibition and lead to activation following autophosphorylation. May play a role in the regulation of vesicle targeting or fusion
TRAF family member-associated NF-kappa-B activator (TANK, UniProt Q92844). Adapter protein involved in I-kappa-B-kinase (IKK) regulation which constitutively binds TBK1 and IKBKE playing a role in antiviral innate immunity. Acts as a regulator of TRAF function by maintaining them in a latent state. Blocks TRAF2 binding to LMP1 and inhibits LMP1-mediated NF-kappa-B activation. May control negatively TRAF2-mediated NF-kappa-B activation signaled by CD40, TNFR1 and TNFR2.
TNF receptor-associated factor 2 (TRAF2, UniProt Q12933), EC 6.3.2.-. Regulates activation of NF-kappa-B and JNK and plays a central role in the regulation of cell survival and apoptosis. Required for normal antibody isotype switching from IgM to IgG. Has E3 ubiquitin-protein ligase activity and promotes 'Lys-63'-linked ubiquitination of target proteins, such as BIRC3, RIPK1 and TICAM1. Is an essential constituent of several E3 ubiquitin-protein ligase complexes, where it promotes the ubiquitination of target proteins by bringing them into contact with other E3 ubiquitin ligases. Regulates BIRC2 and BIRC3 protein levels by inhibiting their autoubiquitination and subsequent degradation; this does not depend on the TRAF2 RING-type zinc finger domain. Plays a role in mediating activation of NF-kappa-B by EIF2AK2/PKR. In complex with BIRC2 or BIRC3, promotes ubiquitination of IKBKE.
Tumor necrosis factor receptor type 1-associated DEATH domain protein (TRADD, UniProt Q15628). The nuclear form acts as a tumor suppressor by preventing ubiquitination and degradation of isoform p19ARF/ARF of CDKN2A by TRIP12: acts by interacting with TRIP12, leading to disrupt interaction between TRIP12 and isoform p19ARF/ARF of CDKN2A (By similarity). Adapter molecule for TNFRSF1A/TNFR1 that specifically associates with the cytoplasmic domain of activated TNFRSF1A/TNFR1 mediating its interaction with FADD. Overexpression of TRADD leads to two major TNF-induced responses, apoptosis and activation of NF-kappa-B.
Receptor-interacting serine/threonine-protein kinase 1 (RIPK1, UniProt Q13546), EC 2.7.11.1. Essential adapter molecule for the activation of NF- kappa-B. Following different upstream signals (binding of inflammatory cytokines, stimulation of pathogen recognition receptors, or DNA damage), particular RIPK1-containing complexes are formed, initiating a limited number of cellular responses. Upon TNFA stimulation RIPK1 is recruited to a TRADD-TRAF complex initiated by TNFR1 trimerization. There, it is ubiquitinated via 'Lys-63'-link chains, inducing its association with the IKK complex, and its activation through NEMO binding of polyubiquitin chains
Death domain-containing protein CRADD (CRADD, UniProt P78560). Apoptotic adaptor molecule specific for caspase-2 and FASL/TNF receptor-interacting protein RIP. In the presence of RIP and TRADD, CRADD recruits caspase-2 to the TNFR-1 signalling complex.
Caspase-2 (CASP2, UniProt P42575), EC 3.4.22.55. Involved in the activation cascade of caspases responsible for apoptosis execution. Might function by either activating some proteins required for cell death or inactivating proteins necessary for cell survival.